# ANTERIOR SEGMENT ANOMALIES WITH OR WITHOUT CATARACT
Organism: Homo sapiens
Source: DisGeNet, disease

Members (2):
1. EYA1, SIX1